Regulon: HrcA regulon
Species: Rhizobium leguminosarum bv. viciae 3841
Database: RegPrecise 3
Biological process: Heat shock response
Effector: Heat shock
Regulator family: HrcA
Regulator locus tag: RL0381
Regulog: HrcA - Rhizobiales
Regulator type: Transcription factor
Regulation mode: repressor
Size: 6 genes in 3 operons
Method: comparative genomics reconstruction; positions are relative to the first gene's start codon

Regulated operons:
- groS-groL. Site: CTAGCACTCACCGCAAGGGAGTGCTAA at -85 (score 6.9). Genes: groS (RL0884): Heat shock protein 60 family co-chaperone GroES; groL (RL0883): Heat shock protein 60 family chaperone GroEL.
- groS-groL. Site: CTAGCACTCGCGGGCAGGGAGTGCCAA at -172 (score 6.8). Genes: groS (pRL120643): Heat shock protein 60 family co-chaperone GroES; groL (pRL120642): Heat shock protein 60 family chaperone GroEL.
- groS-groL. Site: TTGGCACTCCTATCAATCGAGTGCCAC at -81 (score 6.1). Genes: groS (RL1410): Heat shock protein 60 family co-chaperone GroES; groL (RL1412): Heat shock protein 60 family chaperone GroEL.
